Functional Dissection of an Innate Immune Response by a Genome-Wide RNAi Screen
Functional Dissection of an Innate Immune Response by a Genome-Wide RNAi Screen. Edan Foley, et al. PLoS Biol. 2004 Aug;2(8):e203. PMC434151, F6

Pointed and blunt arrows indicate activation and inhibition, respectively. Both Sick and Dredd are required for translocation of Rel to the nucleus and for activation of Dipt expression and they are consequently positioned upstream of Rel as activators. In the absence of Sick or Dredd, Dnr1 function is not needed to maintain pathway quiescence. Thus, Dnr1 is ordinarily required to either inhibit Sick and Dredd functions or to negate their actions, and we have indicated these regulators as being downstream of Dnr1 (A). Although we have no epistatic data that separates the action of Sick and Dredd, Dredd appears to directly cleave Rel and is hence likely to be immediately upstream of Rel. Sick might function in conjunction with Dredd or as an activator of Dredd. Since dnr1 RNAi does not enhance the response to LPS, we suggest that its inhibitor activity is either repressed or bypassed upon exposure to LPS. Consequently, we have shown that treatment with LPS counteracts Dnr1-dependent Dredd inhibition (B). We do not mean to preclude other actions of LPS that might contribute to induction, but it is notable that inactivation of Dnr1 is sufficient to activate signaling. Finally, we have shown that Dnr1 levels are affected by Dredd, and we have indicated this with a positive feedback arrow.
